Ca2+ (cpd00063) in ModelSEED biochemistry

formula Ca, charge 2, mass 40.0; SMILES [Ca+2]; InChIKey BHPQYMZQTOCNFJ-UHFFFAOYSA-N

Synonyms: CALCIUM ION; Ca(2+); Ca++; Ca+2; CaII; Calcium cation; Calcium ion; Calcium(2+)

KEGG C00076; MetaCyc CA+2; ChEBI 29108; BiGG ca2

Formed in:
- Ca2+ [outside] + H+ [outside] + Citrate [outside] <=> Ca2+ [inside] + H+ [inside] + Citrate [inside] (rxn05213)
- H2O [inside] + ATP [inside] + Ca2+ [inside] => ADP [inside] + Phosphate [inside] + Ca2+ [outside] + H+ [inside] (rxn05513, EC 3.6.3.-, 3.6.3.8)
- Ca2+ [inside] + H+ [outside] <=> Ca2+ [outside] + H+ [inside] (rxn05514, EC 2.A.19.-.-)
- Ca2+ [inside] <=> Ca2+ [outside] (rxn08186)
- Ca2+ [inside] + Na+ [outside] <=> Ca2+ [outside] + Na+ [inside] (rxn08188)
- H2O [inside] + ATP [inside] + Ca2+ [outside] => ADP [inside] + Phosphate [inside] + Ca2+ [inside] + H+ [inside] (rxn10447, EC 3.6.3.-)
- Ca2+ [outside] + Citrate [outside] <=> Ca2+ [inside] + Citrate [inside] (rxn11077)
- H2O [inside] + ATP [inside] + Ca2+ [inside] => ADP [inside] + Phosphate [inside] + Ca2+ [outside] + H+ [outside] (rxn27614, EC 3.6.3.-, 3.6.3.8)
- Ca2+ [outside] + H+ [outside] <=> Ca2+ [inside] + H+ [inside] (rxn29824)
- BFP <=> 3 Ca2+ + Apoaequorins + Coelenteramides (rxn42823)
- Ca2+ [inside] + 3 Na+ [outside] <=> Ca2+ [outside] + 3 Na+ [inside] (rxn56822)
- Ca2+ [outside] + K+ [outside] + 4 Na+ [inside] <=> Ca2+ [inside] + K+ [inside] + 4 Na+ [outside] (rxn56825)
Consumed in:
- 3 Ca2+ + Aequorins <=> Aequorin-dioxetanone (rxn40920)
- 3 Ca2+ + Coelenterazine-CBP <=> Coelenterazines + CBP-Calcium (rxn45078)
- O2 + 3 Ca2+ + Apoaequorins + Coelenterazines <=> CO2 + Excited-blue-fluorescent-proteins (rxn48151, EC 1.13.12.24)
- O2 + 3 Ca2+ + Oplophorus luciferin + apo-[aequorin] <=> CO2 + [excited state blue fluorescent protein] (rxn49653)
- 3 Ca2+ + [aequorin] <=> Aequorin-dioxetanone (rxn53986)